tyrosine-protein phosphatase MSG5
KEGG ortholog K11240
Symbol: MSG5
EC: 3.1.3.48

Pathways:
* MAPK signaling pathway - yeast (map04011)

Functional classification:
* KEGG Orthology (KO) > Brite Hierarchies > Protein families: metabolism > Protein phosphatases and associated proteins
* Enzymes > 3. Hydrolases > 3.1  Acting on ester bonds > 3.1.3  Phosphoric-monoester hydrolases > 3.1.3.48  protein-tyrosine-phosphatase
* Protein phosphatases and associated proteins > Protein tyrosine phosphatases (PTPs) > Class I PTPs (Dual specificity phosphatases) > MAPK phosphatases

Genes in model organisms:
* Saccharomyces cerevisiae (budding yeast): MSG5
* Schizosaccharomyces pombe (fission yeast): pmp1

Cross-references:
* COG: COG2453
* GO: 0004725

References:
* Doi K et al. MSG5, a novel protein phosphatase promotes adaptation to pheromone response in S. cerevisiae. EMBO J 13:61-70 (1994) PMID:8306972
